MNXR117751: 3-oxo-24-ethyl-26-al-cholest-4-ene dehydrogenase

Reaction: 3-oxo-24-ethyl-26-al-cholest-4-ene + NAD(+) + H2O = 3-oxo-24-ethyl-cholest-4-en-26-oate + NADH + 2 H(+)
Mass and charge balanced.
Compounds:
- 3-oxo-24-ethyl-26-al-cholest-4-ene (MNXM10078; metacycM:CPD-13798), C29H46O2, charge 0, SMILES CC[C@H](CC[C@@H](C)[C@H]1CC[C@H]2[C@@H]3CCC4=CC(=O)CC[C@]4(C)[C@H]3CC[C@]12C)C(C)C=O
- NAD(+) (MNXM8; chebi:57540), C21H26N7O14P2, charge -1, SMILES NC(=O)C1=CC=C[N+]([C@@H]2O[C@H](COP(=O)([O-])OP(=O)([O-])OC[C@H]3O[C@@H](N4C=NC5=C4N=CN=C5N)[C@H](O)[C@@H]3O)[C@@H](O)[C@H]2O)=C1
- H2O (WATER; mnx:WATER), H2O, charge 0, SMILES [H]O[H]
- 3-oxo-24-ethyl-cholest-4-en-26-oate (MNXM10081; metacycM:CPD-13803), C29H45O3, charge -1, SMILES CC[C@H](CC[C@@H](C)[C@H]1CC[C@H]2[C@@H]3CCC4=CC(=O)CC[C@]4(C)[C@H]3CC[C@]12C)C(C)C(=O)[O-]
- NADH (MNXM10; chebi:57945), C21H27N7O14P2, charge -2, SMILES NC(=O)C1=CN([C@@H]2O[C@H](COP(=O)([O-])OP(=O)([O-])OC[C@H]3O[C@@H](N4C=NC5=C4N=CN=C5N)[C@H](O)[C@@H]3O)[C@@H](O)[C@H]2O)C=CC1
- H(+) (MNXM1; mnx:PROTON), H, charge 1, SMILES [H+]
EC numbers: 1.2.1; 1.2.1.-

The same reaction in each source database:
- MetaCyc RXN-12786 (3-oxo-24-ethyl-26-al-cholest-4-ene dehydrogenase): 3-oxo-24-ethyl-26-al-cholest-4-ene + NAD+ + H2O => 3-oxo-24-ethyl-cholest-4-en-26-oate + NADH + 2 H+
- ModelSEED rxn23181 (3-oxo-24-ethyl-26-al-cholest-4-ene dehydrogenase; RXN-12786.c): H2O + NAD + 3-oxo-24-ethyl-26-al-cholest-4-ene = NADH + 2 H+ + 3-oxo-24-ethyl-cholest-4-en-26-oate
